A KEGG ortholog group

Reactions catalysed
  Glycine + 2 Acceptor <=> Cyanide ion + CO2 + 2 Reduced acceptor + H+ (R00374)
  Glycine + 2 Acceptor <=> Hydrogen cyanide + CO2 + 2 Reduced acceptor (R05704)

Pathways
  Cyanoamino acid metabolism (map00460)
  Metabolic pathways (map01100)
  Biosynthesis of secondary metabolites (map01110)

The ortholog described above: hydrogen cyanide synthase HcnC
KEGG ortholog K10816
Symbol: hcnC
EC: 1.4.99.5

Genes in model organisms
  Pseudomonas aeruginosa PAO1: hcnC
